Subunit: CRK
Organism: Homo sapiens

Complexes listed under this subunit:
- CRKII-C3G complex: CRK, RAPGEF1 [CORUM, Compleat; PMID 9564038]
- HT_DM_Cluster496: CRK, CRKL, TTPA, SEC14L4 [Compleat; PMID 22036573]
- CRKL-PDGFRA-CRK-RAPGEF1 complex: PDGFRA, CRK, CRKL, RAPGEF1 [CORUM, Compleat; PMID 9546424]